A drug

## Properties
* Type: Monoclonal antibody combination
* Component: Tixagevimab, Cilgavimab

## Efficacy
* Antiviral

## Diseases
* Coronavirus disease 2019

## Targets
* SARS-CoV-2 spike glycoprotein S1

## Pathways of the targets
* Viral genome structure (ko03230)
* Virion - Coronavirus (ko03262)

## Class
* Antiviral
* DG03174  Anti-SARS-CoV-2 agent

The drug described above: Tixagevimab and cilgavimab
KEGG drug D12262
Also called: Tixagevimab (genetical recombination) and cilgavimab (genetical recombination); Evusheld (TN)

## Classification
* Anatomical Therapeutic Chemical (ATC) classification > J ANTIINFECTIVES FOR SYSTEMIC USE > J06 IMMUNE SERA AND IMMUNOGLOBULINS > J06B IMMUNOGLOBULINS > J06BD Antiviral monoclonal antibodies > J06BD03 Tixagevimab and cilgavimab
* Therapeutic category of drugs in Japan > 6  Agents against pathologic organisms and parasites > 62  Chemotherapeutics > 625  Antivirals > 6250  Antivirals
* Drug groups > Antiviral > DG03174  Anti-SARS-CoV-2 agent
* Drug classes > Antiviral > DG03174  Anti-SARS-CoV-2 agent
* Antimicrobials > Antivirals > Entry, fusion or uncoating inhibitor > Coronavirus spike protein
* New drug approvals in the USA [br08319.html] > New molecular entities and new therapeutic biological products
* New drug approvals in Japan [br08318.html] > Drugs with new active ingredients
* New drug approvals in the USA, Europe and Japan [br08328.html] > Approval dates by FDA, EMA and PMDA

## Comment
* For the pre-exposure prophylaxis of coronavirus disease 2019 (COVID-19)
* Therapeutic category: 6250
* ATC code: J06BD03
* Product: D12262<JP>

## Cross-references
* PubChem: 497620675
